SynGO synapse annotation of C1qa
GO-CAM causal activity model. Organism: Mus musculus.
Rationale: Figure 6i-k: "Using cryo-immuno electron microscopy, we found that C1q protein was localized to and near to the surfaces of presynaptic and postsynaptic structures" "Dual-immunogold analysis in the dentate gyrus molecular layer of aged mice. C1q immunoreactivity (12 nm gold particles, arrows) was detected in close proximity to both presynaptic (green) and postsynaptic (brown) elements. In contrast, synaptophysin immunoreactivity (6 nm gold particles, white arrowheads) was detected inside clearly identifiable presynaptic terminals as well as associated with unidentifiable structures, likely reflecting presynaptic terminals". Experimental description: M&M: "Cryo-immunogold electron microscopy experiments were performed based on the Tokuyasu technique (Tokuyasu, 1980). Briefly, mice were perfused" antibody: "Mouse C1q was purified from normal mouse serum (Genetex) as previously described (Li et al., 2008)," "Immunization of rabbits with purified mouse C1q and subsequent cloning of anti-C1q antibody producing hybridoma cells was done by Epitomics. Antibody-producing hybridoma clones were further selected by ELISA screening and individual antibody clones were further selected and characterized by SDS-PAGE and immunohistochemistry."

Annotated activities:
1. activity of C1qa [electron microscopy, immunodetection assay: PMID 23946404]
   occurs in: extrinsic component of presynaptic membrane (part of glutamatergic synapse (part of hippocampal formation)) [PMID 23946404]

Gene products: C1qa